# C2x-C4a:N2y+*-*+O4a:N1y-N1c; N2y-N1x:C2x-*:C1y+C8y-C1y+C8y
KEGG reaction class RC00578 (atom-type changes at the reaction centre, the different atoms and the matched atoms)

Substrate-product pairs
10-Formyltetrahydrofolate / 5,10-Methenyltetrahydrofolate

Reactions
5,10-Methenyltetrahydrofolate + H2O <=> 10-Formyltetrahydrofolate + H+ (R01655)

Pathways
One carbon pool by folate (rn00670)
Carbon fixation pathways in prokaryotes (rn00720)
Metabolic pathways (rn01100)
Microbial metabolism in diverse environments (rn01120)
Carbon metabolism (rn01200)
Biosynthesis of cofactors (rn01240)

Orthologs
methylenetetrahydrofolate dehydrogenase (NADP+) / methenyltetrahydrofolate cyclohydrolase / formyltetrahydrofolate synthetase [EC:1.5.1.5 3.5.4.9 6.3.4.3] (K00288)
methylenetetrahydrofolate dehydrogenase (NADP+) / methenyltetrahydrofolate cyclohydrolase [EC:1.5.1.5 3.5.4.9] (K01491)
methenyltetrahydrofolate cyclohydrolase [EC:3.5.4.9] (K01500)
methylenetetrahydrofolate dehydrogenase(NAD+) / 5,10-methenyltetrahydrofolate cyclohydrolase [EC:1.5.1.15 3.5.4.9] (K13403)
